2-iminobutanoate (cpd33054) in ModelSEED biochemistry

formula C4H7NO2, charge 0, mass 100.097; SMILES CCC(=[NH2+])C(=O)[O-]; InChIKey WRBRCYPPGUCRHW-UHFFFAOYSA-N

Synonyms: 2-iminiobutanoate

MetaCyc CPD-16013; ChEBI 76545

Formed in:
- NH3 + 2-Oxobutyrate => H2O + 2-iminobutanoate (rxn43798, EC 3.5.99.10)
- 2-Aminobut-2-enoate => 2-iminobutanoate (rxn47659)
- 2-aminobut-2-enoate <=> 2-iminobutanoate (rxn51099)